CFAP100 (Homo sapiens): relations recorded in Comparative Toxicogenomics Database
Pathway Commons computed the links between genes from records about chemicals. Many just mean that two genes share a chemical or a treatment in the cited papers.

CFAP100 is affected by CGP 52608 [PMID 28238834]; aflatoxin B1 [PMID 30157460]; benzo[a]pyrene [PMID 21871943, 27901495]; benzo[e]pyrene [PMID 30157460]; bis(2-ethylhexyl) phthalate [PMID 31163220]; bisphenol A [PMID 31601247]; bisphenol F [PMID 31601247]; fulvestrant [PMID 31601247]; methapyrilene [PMID 30157460]; valproic acid [PMID 29154799].
CFAP100 is in a complex with RORA.